Curated chemical-gene interactions, Comparative Toxicogenomics Database
Organism: Alexandromys oeconomus

The compound results in increased expression of mRNA:
- IGF1 (PMID 16990490)

The compound results in increased expression of protein:
- IGF1 (PMID 16990490)

Compound: cobaltous chloride (MeSH C018021)
